A human gene variant entry

## Variations
  mutations; OmimVar: 601603

## Networks
  TCR/BCR signaling (nt06537)

## Diseases
  Disorders of adaptive immunity (H02526)

This variant is LCP2 mutation.
KEGG variant 3937v1, Homo sapiens
Type: Loss of function
Gene: LCP2  lymphocyte cytosolic protein 2

## References
  Latour S. Inherited immunodeficiencies associated with proximal and distal defects in T cell receptor signaling and co-signaling. Biomed J 45:321-333 (2022) doi:10.1016/j.bj.2022.01.013
  Lev A et al. Inherited SLP76 deficiency in humans causes severe combined immunodeficiency, neutrophil and platelet defects. J Exp Med 218:e20201062 (2021) doi:10.1084/jem.20201062
